# zinc/manganese transport system permease protein
KEGG ortholog K02075
Symbol: ABC.ZM.P

Functional classification:
- KEGG Orthology (KO) > Brite Hierarchies > Protein families: signaling and cellular processes > Transporters
- Transporters > ABC transporters, prokaryotic type > Metallic cation, iron-siderophore and vitamin B12 transporters > Putative zinc/manganese transporter

Genes in model organisms:
- Mycobacterium tuberculosis H37Rv: Rv2060

Cross-references:
- COG: COG1108
- TC: 3.A.1.15
